EC 3.4.23.40: Phytepsin (BRENDA)
Reaction: Prefers hydrophobic residues Phe, Val, Ile, Leu, and Ala at P1 and P1', but also cleaves -Phe-/-Asp- and -Asp-/-Asp- bonds in 2S albumin from plant seeds
Class: Hydrolases > Acting on peptide bonds (peptidases) > Aspartic endopeptidases
Synonyms: Acid protease, Ap1, Aspartic proteinase, Aspartyl endoproteinase, Barley grain aspartic proteinase, Carboxyl proteinase, CardA, cardB, Cardosin, cardosin A, cardosin B, Cynarase, cynarase A, cynarase B, cynarase C, Edestinase, HvAP, Nepenthesin, Oryzasin

Kervinen, J.; Sarkkinen, P.; Leena, N.K.; Saarma, M. Hydrolytic specificity of barley grain aspartic proteinase (1993), Phytochemistry, 32, 799-803.
Organisms: Hordeum vulgare
Protein: L. Cv. Kustaa, barley
Substrates and products: Acid denatured bovine hemoglobin + H2O -> ?; Glucagon + H2O -> ?; Insulin B-chain + H2O -> ?; Lys-Pro-Ile-Glu-(4-nitro)Phe-Arg-Leu + H2O -> ?; Melittin + H2O -> ?; endopeptidase activity, aliphatic or aromatic amino acids at P1 and P1' possible, e.g. Leu, Val, Phe, Thr; Pro-Pro-Thr-Ile-(4-nitro)Phe-Arg-Leu + H2O -> ?
Source tissue: seed
Names used: Barley grain aspartic proteinase

Kervinen, J.; Törmäkangas, K.; Runeberg-Roos, P.; Guruprasad, K.; Blundell, T.; Teeri, T.H. Structure and possible function of aspartic proteinases in barley and other plants (1995), Adv. Exp. Med. Biol., 362, 241-254.
Organisms: Brassica napus, Cannabis sativa, Cucumis sativus, Cucurbita maxima, Cynara cardunculus, Drosera peltata, Nepenthes macfarlanei, Fagopyrum esculentum, Hordeum vulgare, Nelumbo nucifera, Nicotiana tabacum, Oryza sativa, Pinus banksiana, Pinus sylvestris, Solanum lycopersicum, Sorghum bicolor, Theobroma cacao, Triticum aestivum, Triticum durum x Haynaldia villosa
Protein: rape [Brassica napus]; hemp [Cannabis sativa]; cucumber [Cucumis sativus]; squash [Cucurbita maxima]; cardoon [Cynara cardunculus]; buckwheat [Fagopyrum esculentum]; L. Cv. Kustaa, barley [Hordeum vulgare]; lotus [Nelumbo nucifera]; tobacco [Nicotiana tabacum]; rice [Oryza sativa]; Jack pine [Pinus banksiana]; Scots pine [Pinus sylvestris]; tomato [Solanum lycopersicum]; sorghum [Sorghum bicolor]; cacao [Theobroma cacao]; wheat [Triticum aestivum]; hybrid between Triticum durum and Hynaldia villosa [Triticum durum x Haynaldia villosa]
Natural substrates and products: Protein + H2O -> ? [Triticum aestivum, Brassica napus, Cucumis sativus, Pinus sylvestris, Sorghum bicolor, Oryza sativa, Cucurbita maxima, Fagopyrum esculentum, Pinus banksiana, Triticum durum x Haynaldia villosa, Cannabis sativa, Nelumbo nucifera, Cynara cardunculus, Theobroma cacao, Drosera peltata]; Protein + H2O -> ? (may participate in the processing of the C-terminus of barley prolectin) [Hordeum vulgare]; Protein + H2O -> ? (hydrolysis of pathogenesis-related proteins) [Nicotiana tabacum, Solanum lycopersicum]; Protein + H2O -> ? (contribution to the digestion of trapped insects) [Nepenthes macfarlanei]
Substrates and products: Albumin + H2O -> ? [Triticum aestivum, Sorghum bicolor, Fagopyrum esculentum, Nepenthes macfarlanei, Theobroma cacao]; casein + H2O -> ? [Brassica napus, Cucumis sativus]; Edestin + H2O -> ? [Cannabis sativa]; Fibrin + H2O -> ? [Nepenthes macfarlanei]; Gliadin + H2O -> ? [Triticum aestivum]; Hemoglobin + H2O -> ? [Triticum aestivum, Nicotiana tabacum, Solanum lycopersicum, Cucumis sativus, Pinus sylvestris, Sorghum bicolor, Cucurbita maxima, Pinus banksiana, Triticum durum x Haynaldia villosa, Cannabis sativa, Nelumbo nucifera]
Inhibitors (-): 1,2-epoxy-3-(4-nitrophenoxy)propane [Triticum aestivum]; Diazoacetylnorleucine methyl ester [Triticum aestivum]
Localisation: vacuole [Hordeum vulgare]
Source tissue: cotyledon [Nelumbo nucifera]; flower [Cynara cardunculus]; leaf [Triticum aestivum, Hordeum vulgare, Nicotiana tabacum, Solanum lycopersicum]; pitcher secretion [Nepenthes macfarlanei]; seed [Triticum aestivum, Brassica napus, Cucumis sativus, Pinus sylvestris, Sorghum bicolor, Cucurbita maxima, Fagopyrum esculentum, Pinus banksiana, Triticum durum x Haynaldia villosa, Cannabis sativa, Nelumbo nucifera, Theobroma cacao]; seed (embryo, aleurone layer) [Oryza sativa]; seed (developing, resting and germinating grains, in the embryo, aleurone layer, testa and pericarp) [Hordeum vulgare]; stem [Drosera peltata]; trapping leaf [Drosera peltata]
Subunits: dimer (2 * 48000, SDS-PAGE) [Hordeum vulgare]; dimer (2 * 40000, sequence of cDNA) [Hordeum vulgare]; dimer (2 * 46000-49000, SDS-PAGE, sequence of cDNA) [Cynara cardunculus]; dimer (1 * 34000 + 1 * 16000, SDS-PAGE) [Theobroma cacao]; monomer (1 * 58000, SDS-PAGE) [Triticum aestivum]; monomer (1 * 37000, SDS-PAGE) [Solanum lycopersicum]
Molecular weight: 16000 Da (1 * 34000 + 1 * 16000, SDS-PAGE) [Theobroma cacao]; 20000 Da (ultracentirfugation) [Cannabis sativa]; 28000 Da (gel filtration) [Fagopyrum esculentum]; 34000 Da (1 * 34000 + 1 * 16000, SDS-PAGE) [Theobroma cacao]; 36000-37000 Da (ultracentrifugation, gel filtration) [Nelumbo nucifera]; 36000-40000 Da (gel filtration) [Nicotiana tabacum]; 37000 Da (1 * 37000, SDS-PAGE) [Solanum lycopersicum]; 40000 Da (2 * 40000, sequence of cDNA) [Hordeum vulgare]; 40000-42000 Da (gel filtration) [Cucumis sativus, Cucurbita maxima]; 45000 Da [Theobroma cacao]; 48000 Da (calculation from sequence of cDNA) [Oryza sativa]; 48000 Da (2 * 48000, SDS-PAGE) [Hordeum vulgare]; 50000 Da (seeds, gel filtration) [Triticum aestivum]; 58000 Da (1 * 58000, SDS-PAGE) [Triticum aestivum]; 59000 Da (gel filtration) [Nepenthes macfarlanei]; 60000-65000 Da (gel filtration) [Oryza sativa]; 66000 Da (gel filtration) [Triticum durum x Haynaldia villosa]; 89000 Da (leaf, gel filtration) [Triticum aestivum]
pH optimum: 2-3 (substrate casein) [Drosera peltata]; 2.2 (substrates albumin, fibrin) [Nepenthes macfarlanei]; 2.4-3.8 (substrates casein, hemoglobin) [Nelumbo nucifera]; 2.5-3.5 (substrate hemoglobin) [Solanum lycopersicum]; 2.5-4.2 (substrates casein, hemoglobin) [Oryza sativa]; 3 (substrate hemoglobin) [Nicotiana tabacum]; 3 (substrate albumin) [Triticum aestivum]; 3.1 (chromophoric peptide substrate) [Triticum durum x Haynaldia villosa]; 3.2 (substrate hemoglobin) [Cucumis sativus]; 3.4 (substrate hemoglobin) [Cannabis sativa]; 3.4 (substrate albumin) [Theobroma cacao]; 3.5 (substrate hemoglobin) [Pinus banksiana]; 3.5 (substrate albumin) [Brassica napus, Fagopyrum esculentum]; 3.5-3.9 (substrate hemoglobin) [Hordeum vulgare]; 3.6 (substrate hemoglobin) [Cucurbita maxima]; 3.6 (substrate albumin) [Sorghum bicolor]; 3.7 (substrate hemoglobin) [Pinus sylvestris]; 3.7-4.1 (chromophoric peptide substrate) [Hordeum vulgare]; 4.3 (substrate edestin) [Cannabis sativa]; 4.5 (substrate gliadin) [Triticum aestivum]; 5.1 (substrate casein) [Cynara cardunculus]
Names used: Nepenthesin [Nepenthes macfarlanei]

Asakura, T.; Watanabe, H.; Abe, K.; Arai, S. Rice aspartic proteinase, oryzasin, expressed during seed ripening and germination, has a gene organization distinct from those of animal and microbial aspartic proteinases (1995), Eur. J. Biochem., 232, 77-83.
Organisms: Oryza sativa
Source tissue: seed
Names used: Oryzasin
Organism: rice

Runeberg-Roos, P.; Törmäkangas, K.; Ístman, A. Primary structure of a barley-grain aspartic proteinase. A plant aspartic proteinase resembling mammalian cathepsin D. (1991), Eur. J. Biochem., 202, 1021-1027.
Organisms: Hordeum vulgare
Protein: L. Cv. Kustaa, barley
Source tissue: seed

Guruprasad, K.; Törmäkangas, K.; Kervinen, J.; Blundell, T.L. Comparative modelling of barley-grain aspartic proteinase: a structural rationale for observed hydrolytic specificity (1994), FEBS Lett., 352, 131-136.
Organisms: Hordeum vulgare
Protein: L. Cv. Kustaa, barley
Substrates and products: Lys-Pro-Ile-Glu-Phe-(4-nitro)Phe-Arg-Leu + H2O -> ? (modelling of enzyme-substrate complex)
Source tissue: seed

Runeberg-Roos, P.; Kervinen, J.; Kovaleva, V.; Raikhel, N.V.; Gal, S. The aspartic proteinase is a vacuolar enzyme that processes probarley lectin in vitro (1994), Plant Physiol., 105, 321-329.
Organisms: Hordeum vulgare
Protein: L. Cv. Kustaa, barley
Substrates and products: Barley lectin + H2O -> ? (removal of 13 amino acids from the C-terminus)
Localisation: vacuole
Source tissue: leaf; root; seed

Belozersky, M.A.; Sarbakanova, S.T.; Dunaevsky, Y.A. Aspartic proteinase from wheat seeds: isolation, properties and action on gliadin (1998), Planta, 177, 321-326.
Organisms: Triticum aestivum
Protein: wheat
Substrates and products: Albumin + H2O -> ?; Gliadin + H2O -> ? (gliadin subunits with MW of 66800-9500 and 31000 are processed to fragemnts of 57000-63000 and 24000-26600, respectively)
Inhibitors (-): pepstatin A
Specific activity: 0.703 µmol/min/mg (substrate gliadin)
Source tissue: seed (endosperm)
Molecular weight: 50000 Da (seeds, gel filtration)
pH optimum: 3 (substrate bovine serum albumin); 4.5 (substrate gliadin)
Temperature optimum: 50 °C
pH stability: 4-8 (at least 24 h at 37°C)
Thermal stability: 37 °C (pH 4.0-8.0, at least 24 h stable)

Sarkkinen, P.; Kalkkinen, N.; Tilgmenn, C.; siuro, J.; Mikola, L. Aspartic proteinase from barley grains is related to mammalian lysosomal cathepsin D (1992), Planta, 186, 317-323.
Organisms: Hordeum vulgare
Protein: L. Cv. Kustaa, barley
Substrates and products: no hydrolysis of denatured alpha-hordothionin
Inhibitors (-): H-256 (substrate-analog inhibitor for cathepsin D); H-261 (substrate-analog inhibitor for cathepsin D); L363 564 (substrate-analog inhibitor for cathepsin D); lactoyl-pepstatin
Source tissue: seed
Subunits: dimer (1 * 32000 + 1 * 16000 (48-kDa aspartic proteinase, precursor of the 40-k-Da aspartic proteinase), 1 * 29000 + 1 * 11000 (40-k-Da aspartic proteinase), SDS-PAGE)
Molecular weight: 11000 Da (1 * 32000 + 1 * 16000 (48-kDa aspartic proteinase, precursor of the 40-k-Da aspartic proteinase), 1 * 29000 + 1 * 11000 (40-k-Da aspartic proteinase), SDS-PAGE); 16000 Da (1 * 32000 + 1 * 16000 (48-kDa aspartic proteinase, precursor of the 40-k-Da aspartic proteinase), 1 * 29000 + 1 * 11000 (40-k-Da aspartic proteinase), SDS-PAGE); 29000 Da (1 * 32000 + 1 * 16000 (48-kDa aspartic proteinase, precursor of the 40-k-Da aspartic proteinase), 1 * 29000 + 1 * 11000 (40-k-Da aspartic proteinase), SDS-PAGE); 32000 Da (1 * 32000 + 1 * 16000 (48-kDa aspartic proteinase, precursor of the 40-k-Da aspartic proteinase), 1 * 29000 + 1 * 11000 (40-k-Da aspartic proteinase), SDS-PAGE)
pH optimum: 3.5-3.9 (substrate hemoglobin)
pH range: 4 (inactive above)

Törmäkangas, K.; Kervinen, J.; Ístman, A.; Teeri, T. Tissue-specific localization of aspartic proteinase in developing and germinating barley grains (1994), Planta, 195, 116-125.
Organisms: Hordeum vulgare
Protein: L. Cv. Kustaa, barley
Source tissue: seed (developing, resting and germinating grains, in the embryo, aleurone layer, testa and pericarp)

Galleschi, L.; Andreoni, U. A rapid and sensitive method of assaying the purified aspartic proteinase in cereals (1990), Plant Physiol. Biochem., 28, 793-797.
Organisms: Triticum aestivum, Triticum durum x Haynaldia villosa
Protein: wheat [Triticum aestivum]; hybrid between Triticum durum and Hynaldia villosa [Triticum durum x Haynaldia villosa]
Storage: 4¦C, stable for 2 or more weeks [Triticum aestivum, Triticum durum x Haynaldia villosa]

Galleschi, L.; Felicioli, F. Purification, characterization and activation by anions of an aspartic proteinase isolated from soft wheat (1994), Plant Sci., 98, 15-24.
Organisms: Triticum aestivum
Protein: wheat
Substrates and products: Lys-Pro-Ile-Glu-Phe-(4-nitro)Phe-Arg-Leu + H2O -> ?
Inhibitors (-): pepstatin A
KM: 0.375 mM for Lys-Pro-Ile-Glu-Phe-(4-nitro)Phe-Arg-Leu
Subunits: monomer (1 * 66500, SDS-PAGE)
Molecular weight: 60500 Da (gel filtration); 66500 Da (1 * 66500, SDS-PAGE)
pH optimum: 3.3 (substrate Lys-Pro-Ile-Glu-Phe-(4-nitro)Phe-Arg-Leu)

Prasad, B.V.L.S.; Suguna, K. Role of water molecules in the structure and function of aspartic proteinases (2002), Acta Crystallogr. Sect. D, D58, 250-259.
Organisms: Hordeum vulgare
Crystal structure: analysis of solvent structure in crystals, comparison of aspartic proteases, zymogen form

Park, H.; Kusakabe, I.; Sakakibara, Y.; Kobayashi, H. Autoproteolytic processing of aspartic proteinase from sunflower seeds (2001), Biosci. Biotechnol. Biochem., 65, 702-705.
Organisms: Helianthus annuus
Protein: sunflower
Source tissue: seed
Post-translational modification: proteolytic modification (autocatalytic processing of 48000 Da protein between N65s-D66s to 34000 Da and 14000 Da subunits, further processing of 34000 Da subunit to yield a 29000 Da subunit, enzyme consists of 29000 Da subunit plus 9000 Da subunit, connected by two disulfide bonds)
Subunits: dimer (1 * 29000 + 1 * 9000, SDS-PAGE)
Molecular weight: 9000 Da (1 * 29000 + 1 * 9000, SDS-PAGE); 29000 Da (1 * 29000 + 1 * 9000, SDS-PAGE); 39000 Da (PAGE)

Castanheira, P.; Samyn, B.; Sergeant, K.; Clemente, J.C.; Dunn, B.M.; Pires, E.; Van Beeumen, J.; Faro, C. Activation, proteolytic processing, and peptide specificity of recombinant cardosin A (2005), J. Biol. Chem., 280, 13047-13054.
Organisms: Cynara cardunculus
Substrates and products: L-Lys-L-Pro-L-Ala-L-Glu-L-Phe-L-Phe(NO2)-L-Ala-L-Leu + H2O -> ?; preference for phenylalanine, leucine or norleucine at P! site, for tyrosine or phenylalanine at P1 site
Inhibitors (-): pepstatin; pepstatin A
Ki: 0.000001 mM for pepstatin (37°C, pH 7.4)
KM: 0.3 mM for L-Lys-L-Pro-L-Ala-L-Glu-L-Phe-L-Phe(NO2)-L-Ala-L-Leu (37°C, pH 7.4)
kcat: 65 s-1 for L-Lys-L-Pro-L-Ala-L-Glu-L-Phe-L-Phe(NO2)-L-Ala-L-Leu (37°C, pH 7.4)
Source tissue: flower
Post-translational modification: proteolytic modification (autocatalytic processing, optimal processing at pH 4.0)
Variants: D32A (active site mutant, inactive, no processing of proenzyme)
Subunits: x * 47000, and x * 37000, processing intermediates, x * 26000 + x * 11000, associated by disulfide bridge, mature enzyme, SDS-PAGE
Molecular weight: 11000 Da (x * 47000, and x * 37000, processing intermediates, x * 26000 + x * 11000, associated by disulfide bridge, mature enzyme, SDS-PAGE); 26000 Da (x * 47000, and x * 37000, processing intermediates, x * 26000 + x * 11000, associated by disulfide bridge, mature enzyme, SDS-PAGE); 37000 Da (x * 47000, and x * 37000, processing intermediates, x * 26000 + x * 11000, associated by disulfide bridge, mature enzyme, SDS-PAGE); 47000 Da (x * 47000, and x * 37000, processing intermediates, x * 26000 + x * 11000, associated by disulfide bridge, mature enzyme, SDS-PAGE)
pH optimum: 4-4.5
pH range: 2.5-6
Temperature optimum: 40-45 °C

Sidrach, L.; Garcia-Canovas, F.; Tudela, J.; Rodriguez-Lopez, J.N. Purification of cynarases from artichoke (Cynara scolymus L.): enzymatic properties of cynarase A (2005), Phytochemistry, 66, 41-49.
Organisms: Cynara cardunculus var. scolymus
Protein: isoforms cynarase A, cynarase B, cynarase C
Substrates and products: L-Pro-L-Thr-L-Glu-L-Phe(p-NO2)-L-Phe-L-Arg-L-Leu + H2O -> ?
Inhibitors (-): pepstatin
Ki: 0.00003 mM for pepstatin (pH 5.0)
KM: 0.07 mM for L-Pro-L-Thr-L-Glu-L-Phe(p-NO2)-L-Phe-L-Arg-L-Leu (pH 5.0)
kcat: 144 s-1 for L-Pro-L-Thr-L-Glu-L-Phe(p-NO2)-L-Phe-L-Arg-L-Leu (pH 5.0)
Source tissue: stigma
Post-translational modification: glycoprotein (isoform cynarase a, cynarase B, and cynarase C. Cynarase A contains N-linked high mannose-type glycans)
Subunits: dimer (1 * 29700 + 1 * 13300, cynarase A, 1 * 34500 + 1 * 11500, cynarase B, 1 * 32300 + 1 * 13300, cynarase C, SDS-PAGE)
Molecular weight: 11500 Da (1 * 29700 + 1 * 13300, cynarase A, 1 * 34500 + 1 * 11500, cynarase B, 1 * 32300 + 1 * 13300, cynarase C, SDS-PAGE); 13300 Da (1 * 29700 + 1 * 13300, cynarase A, 1 * 34500 + 1 * 11500, cynarase B, 1 * 32300 + 1 * 13300, cynarase C, SDS-PAGE); 29700 Da (1 * 29700 + 1 * 13300, cynarase A, 1 * 34500 + 1 * 11500, cynarase B, 1 * 32300 + 1 * 13300, cynarase C, SDS-PAGE); 32300 Da (1 * 29700 + 1 * 13300, cynarase A, 1 * 34500 + 1 * 11500, cynarase B, 1 * 32300 + 1 * 13300, cynarase C, SDS-PAGE); 34500 Da (1 * 29700 + 1 * 13300, cynarase A, 1 * 34500 + 1 * 11500, cynarase B, 1 * 32300 + 1 * 13300, cynarase C, SDS-PAGE); 40800 Da (gel filtration, cynarase A); 43400 Da (gel filtration, cynarase B); 46000 Da (gel filtration, cynarase C)
pH optimum: 5 (isoform cynarase A)
pH range: 3 (about 40% of maximum activity); 7 (about 10% of maximum activity)
Temperature optimum: 70 °C (isoform cynarase A)
pI: 3.2 (isoelectric focusing, cynarase A); 3.3 (isoelectric focusing, cynarase B); 3.4 (isoelectric focusing, cynarase C)
Thermal stability: 50 °C (1 h, stable); 60 °C (rapid inactivation)
Purification: from stigma, isoform cynarase a, cynarase B, and cynarase C
Names used: cynarase A; cynarase B; cynarase C

Almeida, C.M.; Gomes, D.; Faro, C.; Simoes, I. Engineering a cardosin B-derived rennet for sheep and goat cheese manufacture (2015), Appl. Microbiol. Biotechnol., 99, 269-281.
Organisms: Cynara cardunculus
Protein: cardB (Q9XFX4)
Substrates and products: alpha-casein + H2O -> ? (product: formation of two cleavage products of about 30 and 23 kDa); beta-casein + H2O -> ? (product: formation of one single product of about 23 kDa); kappa-casein + H2O -> ? (product: digestion of kappa-casein results in the appearance of a product of about 16 kDa)
Expression: optimization of culture conditions for expression in Kluyveromyces lactis, best conditions are YPGal 4% for 120 h at 30°C. Subjecting the precursor form to a protein engineering approach followed by codon optimization leads to a clear improvement in the production of the protease, which also results in a reduction in expression time
Source tissue: flower
Post-translational modification: proteolytic modification (optimum pH for proteolytic activation of recombinant enzyme is pH 4.0)
Subunits: x * 37000, SDS-PAGE, mature enzyme. x * 52600, calculated for proenzyme
Molecular weight: 37000 Da (x * 37000, SDS-PAGE, mature enzyme. x * 52600, calculated for proenzyme); 52600 Da (x * 37000, SDS-PAGE, mature enzyme. x * 52600, calculated for proenzyme)
pH optimum: 4.5
Temperature optimum: 40 °C
Thermal stability: 40 °C (5 h, 80% residual activity); 60 °C (2 h, 46% residual activity)
Cloning: expression in Kluyveromyces lactis
Application: food industry (use of recombinant enzyme for manufacturing sheep, goat, and cow cheeses result in a higher cheese yield for all three types of cheese when compared with synthetic chymosin)
Names used: cardB; cardosin B

Verissimo, P.; Faro, C.; Moir, A.J.; Lin, Y.; Tang, J.; Pires, E. Purification, characterization and partial amino acid sequencing of two new aspartic proteinases from fresh flowers of Cynara cardunculus L. (1996), Eur. J. Biochem., 235, 762-768.
Organisms: Cynara cardunculus
Protein: cardA (Q9XFX3), cardB (Q9XFX4) (cardA (Q9XFX3): isoform CardA; cardB (Q9XFX4): isoform CardB)
Substrates and products: Leu-Ser-Phe(NO2)-Ahx-Ala-Leu-OMe + H2O -> ?; Leu-Ser-Phe(NO2)-Ahx-Ala-Leu-OMe + H2O -> ? (substrate of cardosin B); Lys-Pro-Ala-Glu-Phe-Phe-Phe(NO2)-Ala-Leu + H2O -> ?; Lys-Pro-Ala-Glu-Phe-Phe-Phe(NO2)-Ala-Leu + H2O -> ? (substrate of cardosin A); Lys-Pro-Ala-Glu-Phe-Phe-Phe(NO2)-Ala-Leu + H2O -> Lys-Pro-Ala-Glu-Phe-Phe + Phe(NO2)-Ala-Leu + H2O
Inhibitors (-): diazoacetyl-norleucine methyl ester; pepstatin
Ki: 0.000001 mM for pepstatin (pH 4.7, 37°C); 0.000003 mM for pepstatin (pH 4.7, 37°C)
KM: 0.081 mM for Leu-Ser-Phe(NO2)-Ahx-Ala-Leu-OMe (pH 4.7, 37°C); 0.108 mM for Lys-Pro-Ala-Glu-Phe-Phe-Phe(NO2)-Ala-Leu (pH 4.7, 37°C); 0.11 mM for Lys-Pro-Ala-Glu-Phe-Phe-Phe(NO2)-Ala-Leu (pH 4.7, 37°C); 0.64 mM for Leu-Ser-Phe(NO2)-Ahx-Ala-Leu-OMe (pH 4.7, 37°C)
kcat: 13.7 s-1 for Leu-Ser-Phe(NO2)-Ahx-Ala-Leu-OMe (pH 4.7, 37°C); 55.63 s-1 for Lys-Pro-Ala-Glu-Phe-Phe-Phe(NO2)-Ala-Leu (pH 4.7, 37°C); 86.2 s-1 for Leu-Ser-Phe(NO2)-Ahx-Ala-Leu-OMe (pH 4.7, 37°C); 89.4 s-1 for Lys-Pro-Ala-Glu-Phe-Phe-Phe(NO2)-Ala-Leu (pH 4.7, 37°C)
kcat/KM: 21.3 mM-1 s-1 for Leu-Ser-Phe(NO2)-Ahx-Ala-Leu-OMe (pH 4.7, 37°C); 515.1 mM-1 s-1 for Lys-Pro-Ala-Glu-Phe-Phe-Phe(NO2)-Ala-Leu (pH 4.7, 37°C); 808.3 mM-1 s-1 for Lys-Pro-Ala-Glu-Phe-Phe-Phe(NO2)-Ala-Leu (pH 4.7, 37°C); 1066 mM-1 s-1 for Leu-Ser-Phe(NO2)-Ahx-Ala-Leu-OMe (pH 4.7, 37°C)
Specific activity: 91.8 µmol/min/mg (pH 4.7, 37°C)
Subunits: x * 31000, and x * 15000, SDS-PAGE; x * 34000, and x * 15000, SDS-PAGE
Molecular weight: 15000 Da (x * 31000, and x * 15000, SDS-PAGE); 15000 Da (x * 34000, and x * 15000, SDS-PAGE); 31000 Da (x * 31000, and x * 15000, SDS-PAGE); 34000 Da (x * 34000, and x * 15000, SDS-PAGE)
pH optimum: 5
pH range: 2-7
Thermal stability: 60 °C (stable up to)
Names used: CardA; cardB

Llorente, B.E.; Obregon, W.D.; Aviles, F.X.; Caffini, N.O.; Vairo-Cavalli, S. Use of artichoke (Cynara scolymus) flower extract as a substitute for bovine rennet in the manufacture of Gouda-type cheese: characterization of aspartic proteases (2014), Food Chem., 159, 55-63.
Organisms: Cynara cardunculus var. scolymus
Source tissue: flower
Application: food industry (cardosins from Cynara scolymus flower extract are suitable for Gouda-type cheese manufacturing. The type of coagulant has no significant effect upon the chemical parameters analyzed and pH values of the cheeses throughout ripening, and no significant differences are detected in the organoleptic properties between cheeses manufactured with Cynara scolymus brining for 40 h or animal rennet)

Frazao, C.; Bento, I.; Costa, J.; Soares, C.M.; Verissimo, P.; Faro, C.; Pires, E.; Cooper, J.; Carrondo, M.A. Crystal structure of cardosin A, a glycosylated and Arg-Gly-Asp-containing aspartic proteinase from the flowers of Cynara cardunculus L. (1999), J. Biol. Chem., 274, 27694-27701.
Organisms: Cynara cardunculus
Protein: cardA (Q9XFX3)
Post-translational modification: glycoprotein (structure contains two glycosylated peptide chains of 31 and 15 kDa. 19 sugar rings are attached to residues Asn67 and Asn257 localized on the molecular surface away from the conserved active site)
Crystal structure: to 1.72 A resoultion. Structure includes two molecules, built up by two glycosylated peptide chains of 31 and 15 kDa. The glycosyl content is described by 19 sugar rings attached to residues Asn67 and Asn257 localized on the molecular surface away from the conserved active site. A hydrogen bond between Gln126 and Manbeta4 renders the monosaccharide oxygen O2 sterically inaccessible to accept a xylosyl residue, explaining a hitherto unknown type of plant glycan. The Arg-Gly-Asp sequence, involved in recognition of a putative cardosin A receptor, is found in a loop between two beta-strands on the molecular surface opposite the active site cleft

Raimbault, A.K.; Zuily-Fodil, Y.; Soler, A.; Cruz de Carvalho, M.H. A novel aspartic acid protease gene from pineapple fruit (Ananas comosus): cloning, characterization and relation to postharvest chilling stress resistance (2013), J. Plant Physiol., 170, 1536-1540.
Organisms: Ananas comosus
Protein: AP1 (K7P8F2)
Expression: gene expression under postharvest chilling treatment in two pineapple varieties differing in their resistance to blackheart development reveals opposite trends. The resistant variety shows an up-regulation of AP1 precursor gene expression whereas the susceptible shows a down-regulation in response to postharvest chilling treatment. The same trend is observed regarding specific aspartic protease enzyme activity in both varieties
Post-translational modification: proteolytic modification (sequence has a signal peptide of 27 amino acids and a prosegment containing Lys36 which is important for the stability of the enzyme and for the correct alignmentof the active-center residues)
Subunits: x * 55230, calculated
Molecular weight: 55230 Da (x * 55230, calculated)
pI: 5.7 (calculated)
Application: food industry (gene expression under postharvest chilling treatment in two pineapple varieties differing in their resistance to blackheart development reveals opposite trends. The resistant variety shows an up-regulation of AP1 precursor gene expression whereas the susceptible shows a down-regulation in response to postharvest chilling treatment. The same trend is observed regarding specific aspartic protease enzyme activity in both varieties)
Names used: Ap1

Pereira, C.; Pereira, S.; Satiat-Jeunemaitre, B.; Pissarra, J. Cardosin A contains two vacuolar sorting signals using different vacuolar routes in tobacco epidermal cells (2013), Plant J., 76, 87-100.
Organisms: Cynara cardunculus
Protein: cardA (Q9XFX3)
Function: metabolism (either the plant-specific insert domain or the C-terminal peptide VGFAEAA is necessary and sufficient to direct proteins to the vacuole. Both domains are vacuolar sorting determinants)
Post-translational modification: proteolytic modification (either the plant-specific insert domain or the C-terminal peptide VGFAEAA is necessary and sufficient to direct proteins to the vacuole. Both domains are vacuolar sorting determinants)
Names used: cardosin A

Almeida, C.M.; Manso, J.A.; Figueiredo, A.C.; Antunes, L.; Cruz, R.; Manadas, B.; Bur, D.; Pereira, P.J.B.; Faro, C.; Simoes, I. Functional and structural characterization of synthetic cardosin B-derived rennet (2017), Appl. Microbiol. Biotechnol., 101, 6951-6968 .
Organisms: Cynara cardunculus
Protein: cardB (Q9XFX4)
Substrates and products: ((7-methoxycoumarin-4-yl)acetyl)-Lys-Lys-Pro-Ala-Glu-Phe-Phe-Ala-Leu-Lys-(2,4-dinitrophenyl) + H2O -> ?; kappa-casein + H2O -> para-kappa-casein + ?; the enzyme shows a preference for accommodating large hydrophobic amino acids at position P1, such as phenylalanine, tyrosine, and leucine. In P1', the enzyme prefers rather small amino acids like valine, alanine, and serine; skimmed milk + H2O -> ?
Inhibitors (-): not inhibited by E-64, EDTA and Pefabloc; pepstatin A
KM: 0.0014 mM for ((7-methoxycoumarin-4-yl)acetyl)-Lys-Lys-Pro-Ala-Glu-Phe-Phe-Ala-Leu-Lys-(2,4-dinitrophenyl) (native mature enzyme, at pH 4.0 and 37°C); 0.0087 mM for ((7-methoxycoumarin-4-yl)acetyl)-Lys-Lys-Pro-Ala-Glu-Phe-Phe-Ala-Leu-Lys-(2,4-dinitrophenyl) (recombinant proenzyme without plant-specific insert domain, at pH 4.0 and 37°C); 0.0094 mM for ((7-methoxycoumarin-4-yl)acetyl)-Lys-Lys-Pro-Ala-Glu-Phe-Phe-Ala-Leu-Lys-(2,4-dinitrophenyl) (recombinant proenzyme with plant-specific insert domain, at pH 4.0 and 37°C)
kcat: 19.2 s-1 for ((7-methoxycoumarin-4-yl)acetyl)-Lys-Lys-Pro-Ala-Glu-Phe-Phe-Ala-Leu-Lys-(2,4-dinitrophenyl) (recombinant proenzyme with plant-specific insert domain, at pH 4.0 and 37°C); 24 s-1 for ((7-methoxycoumarin-4-yl)acetyl)-Lys-Lys-Pro-Ala-Glu-Phe-Phe-Ala-Leu-Lys-(2,4-dinitrophenyl) (native mature enzyme, at pH 4.0 and 37°C); 36.5 s-1 for ((7-methoxycoumarin-4-yl)acetyl)-Lys-Lys-Pro-Ala-Glu-Phe-Phe-Ala-Leu-Lys-(2,4-dinitrophenyl) (recombinant proenzyme without plant-specific insert domain, at pH 4.0 and 37°C)
kcat/KM: 2000 mM-1 s-1 for ((7-methoxycoumarin-4-yl)acetyl)-Lys-Lys-Pro-Ala-Glu-Phe-Phe-Ala-Leu-Lys-(2,4-dinitrophenyl) (recombinant proenzyme with plant-specific insert domain, at pH 4.0 and 37°C); 4200 mM-1 s-1 for ((7-methoxycoumarin-4-yl)acetyl)-Lys-Lys-Pro-Ala-Glu-Phe-Phe-Ala-Leu-Lys-(2,4-dinitrophenyl) (recombinant proenzyme without plant-specific insert domain, at pH 4.0 and 37°C); 17100 mM-1 s-1 for ((7-methoxycoumarin-4-yl)acetyl)-Lys-Lys-Pro-Ala-Glu-Phe-Phe-Ala-Leu-Lys-(2,4-dinitrophenyl) (native mature enzyme, at pH 4.0 and 37°C)
Post-translational modification: glycoprotein (two putative glycosylation sites at N139 and N252)
Subunits: x * 48000, recombinant procardosin B without plant-specific insert domain, SDS-PAGE
pH optimum: 4.5
pH range: 3-5.5 (the enzyme has more than 50% activity in a pH range of 3.0-5.5)
Temperature optimum: 40 °C
Temperature range: 30-60 °C (the enzyme has more than 50% activity in a temperature range of 30 to 60°C)
Cloning: procardosin B with and without plant-specific insert domain is expressed in Kluyveromyces lactis strain GG799
Names used: cardosin B; PCB (proenzyme); procardosin B (proenzyme)

Wu, H.; Castanheira, P.; Faro, C.; Tang, J. Cardosin A endocytosis mediated by integrin leads to lysosome leakage and apoptosis of epithelial cells (2019), Proteins, 87, 502-511 .
Organisms: Cynara cardunculus
Function: physiological function (epithelial A549 cell-bound cardosin A is internalized to endosomes and lysosomes and triggers the permeability of lysosomal membrane leading to apoptosis of the epithelial cells. The enzyme may have a defensive function against the ingestion of cardoon flowers by human, insects, and other herbivores)
Source tissue: carpel
Names used: cardosin A